# ERCC5 mutation
KEGG variant 2073v1, Homo sapiens
Type: Loss of function
Gene: ERCC5  ERCC excision repair 5, endonuclease

[Variations]
mutations; OmimVar: 133530

[Networks]
Nucleotide excision repair (nt06502)

[Diseases]
Cockayne syndrome (H00076)
Xeroderma pigmentosum (H01428)
Cerebro-oculo-facio-skeletal syndrome (H02570)

[References]
Muniesa-Vargas A et al. XPG: a multitasking genome caretaker. Cell Mol Life Sci 79:166 (2022) PMID:35230528
